NDFIP1: innate immunity interactions
Curated in InnateDB. Organism: Homo sapiens.

NDFIP1 interacts with MAVS (physical association). affinity chromatography technology, PMID 23087404; anti bait coimmunoprecipitation, epithelial cell, embryonic kidney cell line, PMID 23087404
ZDHHC7 interacts with NDFIP1 (physical association). anti tag coimmunoprecipitation, epithelial cell, embryonic kidney cell line, PMID 26186194